Organism: Homo sapiens
Assembly: Heterodecamer

Components:
1. CFLAR (CASP8 and FADD-like apoptosis regulator, UniProt O15519), 4 copies
2. FADD (FAS-associated death domain protein, UniProt Q13158), 3 copies
3. CASP8 (Caspase-8, UniProt Q14790), 3 copies

EC: 3.4.22.61
PDB structures: 8YNN, 7DEE, 8YNK, 8YNL, 8YM4, 8YM5, 8YM6, 8YBX, 8YNM, 3H11, 8YNI, 8YD8, 8YD7
EMDB maps: EMD-39424
hu.MAP: huMAP3_04434.1
Evidence: physical interaction evidence used in manual assertion (ECO:0000353); emdb:EMD-39126
References: PMID 39419969, PMID 19416807, PMID 38710704

Complex: cFLIP-CASP8-FADD complex
Complex Portal accession: CPX-15113
Also called: CASP8-FADD-MRIT complex; CASP8-CLARP-FADD complex; CASP8-CASP8AP1-FADD complex; CASH-MCH5-MORT1 complex; CASP8-CFLAR-FADD complex

Anti-apoptosis regulator complex. Complex regulates death receptor (DR)-mediated apoptosis and RIPK1 (Q13546)-mediated necroptosis. However, its function remains controversial, where a hierarchical death-effector domain (DED) assembly mechanism is thought to confer resistance to both DR-mediated and DR-independent death signaling in tumor cells with elevated CFLAR levels. The catalytic activity of the cFLIP-CASP8-FADD complex blocks RIPK3-dependent signaling (including necrosis) by cleaving RIPK1, whilst CFLAR blocks RIPK3-independent apoptosis promoted by the FADD-caspase-8 complex.

Properties: CFLAR regulates cell fate within the CASP8-CFLAR-FADD complex via its isoforms, FLIP-L (O15519-1) and FLIP-S (O15519-2). Both isoforms dimerize with CASP8, preventing its full activation and blocking apoptosis.

Gene Ontology: death-inducing signaling complex assembly (GO:0071550); caspase complex (GO:0008303); death receptor binding (GO:0005123)